Organism: Homo sapiens

Receptors in cell-cell communication lists:
1. NR3C1 (Glucocorticoid receptor): listed by MEBOCOST, MetaLinksDB; metabolite nuclear receptor; metabolite activation; metabolite pred_bind; score 996; PMID 20615454
2. NR3C2 (Mineralocorticoid receptor): listed by MEBOCOST, MetaLinksDB; metabolite nuclear receptor; metabolite activation; metabolite binding; score 980; metabolite inhibition
3. ABCG2 (Broad substrate specificity ATP-binding cassette transporter ABCG2): listed by MetaLinksDB; metabolite inhibition; score 700
4. AR (Androgen receptor): listed by MetaLinksDB; metabolite activation; score 763
5. CRHR2 (Corticotropin-releasing hormone receptor 2): listed by MetaLinksDB; metabolite inhibition; score 925
6. SLC22A3 (Solute carrier family 22 member 3): listed by MetaLinksDB; metabolite inhibition; score 881

Ligand: Corticosterone